nitrosourea synthase
EC 1.14.13.250
Class: Oxidoreductases > Acting on paired donors, with incorporation or reduction of molecular oxygen > With NADH or NADPH as one donor, and incorporation of one atom of oxygen into the other donor
Systematic name: Nomega-methyl-L-arginine,NADH:oxygen oxidoreductase (Ndelta-hydroxy-Nomega-methyl-Nomega-nitroso-L-citrulline-forming)
Also called: sznF (gene name); StzF

Reaction
Nomega-methyl-L-arginine + 2 NADH + 2 H+ + 3 O2 = Ndelta-hydroxy-Nomega-methyl-Nomega-nitroso-L-citrulline + 2 NAD+ + 3 H2O (overall reaction)
(1a) Nomega-methyl-L-arginine + NADH + H+ + O2 = Ndelta-hydroxy-Nomega-methyl-L-arginine + NAD+ + H2O
(1b) Ndelta-hydroxy-Nomega-methyl-L-arginine + NADH + H+ + O2 = Ndelta,Nomega'-dihydroxy-Nomega-methyl-L-arginine + NAD+ + H2O
(1c) Ndelta,Nomega'-dihydroxy-Nomega-methyl-L-arginine + O2 = Ndelta-hydroxy-Nomega-methyl-Nomega-nitroso-L-citrulline + H2O

Reactions in KEGG
N(omega)-Methyl-L-arginine + 2 NADH + 2 H+ + 3 Oxygen <=> N(delta)-Hydroxy-N(omega)-methyl-N(omega)-nitroso-L-citrulline + 2 NAD+ + 3 H2O (R12921)
N(omega)-Methyl-L-arginine + NADH + H+ + Oxygen <=> N(delta)-Hydroxy-N(omega)-methyl-L-arginine + NAD+ + H2O (R12922)
N(delta)-Hydroxy-N(omega)-methyl-L-arginine + NADH + H+ + Oxygen <=> N(delta),N'(omega)-Dihydroxy-N(omega)-methyl-L-arginine + NAD+ + H2O (R12923)
N(delta),N'(omega)-Dihydroxy-N(omega)-methyl-L-arginine + Oxygen <=> N(delta)-Hydroxy-N(omega)-methyl-N(omega)-nitroso-L-citrulline + H2O (R12924)

Substrates
N(omega)-Methyl-L-arginine; NADH; H+; O2; N(delta)-Hydroxy-N(omega)-methyl-L-arginine; N(delta),N'(omega)-Dihydroxy-N(omega)-methyl-L-arginine

Products
N(delta)-Hydroxy-N(omega)-methyl-N(omega)-nitroso-L-citrulline; NAD+; H2O; N(delta)-Hydroxy-N(omega)-methyl-L-arginine; N(delta),N'(omega)-Dihydroxy-N(omega)-methyl-L-arginine

Comment
The enzyme, characterized from the bacterium Streptomyces achromogenes subsp. streptozoticus, catalyses a complex multi-step reaction during the biosynthesis of the glucosamine-nitrosourea antibiotic streptozotocin. The overall reaction is an oxidative rearrangement of the guanidine group of Nomega-methyl-L-arginine, generating an N-nitrosourea product. The enzyme hydroxylates its substrate at the Ndelta position, followed by a second hydroxylation at the Nomega' position. It then catalyses an oxidative rearrangement to form Ndelta-hydroxy-Nomega-methyl-Nomega-nitroso-L-citrulline. This product is unstable, and degrades non-enzymically into nitric oxide and the denitrosated product Ndelta-hydroxy-Nomega-methyl-L-citrulline. The enzyme contains two active sites, each of which utilizes a different iron-containing cofactor.

Orthologs
nitrosourea synthase (sznF, stzF, K25564)

History
EC 1.14.13.250 created 2021

References
Ng TL et al. An N-nitrosating metalloenzyme constructs the pharmacophore of streptozotocin. Nature 566:94-99 (2019) PMID:30728519
He HY et al. Two-Enzyme Pathway Links l-Arginine to Nitric Oxide in N-Nitroso Biosynthesis. J Am Chem Soc 141:4026-4033 (2019) PMID:30763082
McBride MJ et al. A Peroxodiiron(III/III) Intermediate Mediating Both N-Hydroxylation Steps in Biosynthesis of the N-Nitrosourea Pharmacophore of Streptozotocin by the Multi-domain Metalloenzyme SznF. J Am Chem Soc 142:11818-11828 (2020) PMID:32511919
McBride MJ et al. Structure and assembly of the diiron cofactor in the heme-oxygenase-like domain of the N-nitrosourea-producing enzyme SznF. Proc Natl Acad Sci U S A 118:e2015931118 (2021) PMID:33468680
Wang J et al. N-Nitrosation Mechanism Catalyzed by Non-heme Iron-Containing Enzyme SznF Involving Intramolecular Oxidative Rearrangement. Inorg Chem 60:7719-7731 (2021) PMID:34004115
